Oxidative phosphorylation in Staphylococcus aureus (strain NCTC 8325 / PS 47)

Class: Energy metabolism

Member: Probable quinol oxidase subunit 1, gene qoxB (SAOUHSC_01001), UniProt Q2FZK0, EC 1.10.3.-
  2 a quinol + O2 = 2 a quinone + 2 H2O [RHEA:55376]
  Cofactors: Cu cation, ferriheme a
  Location: Cell membrane; Multi-pass membrane protein
  Function: Catalyzes quinol oxidation with the concomitant reduction of oxygen to water.
